CTP biosynthesis via de novo pathway in Rickettsia rickettsii (strain Iowa)

Class: Pyrimidine metabolism

Sub-pathway: CTP from UDP
Step 2 of 2: CTP synthase, gene pyrG (RrIowa_0623), UniProt B0BXB3, EC 6.3.4.2
  UTP + L-glutamine + ATP + H2O = CTP + L-glutamate + ADP + phosphate + 2 H(+) [RHEA:26426]
  L-glutamine + H2O = L-glutamate + NH4(+) [RHEA:15889]
  UTP + NH4(+) + ATP = CTP + ADP + phosphate + 2 H(+) [RHEA:16597]
  Regulation: Allosterically activated by GTP, when glutamine is the substrate; GTP has no effect on the reaction when ammonia is the substrate. The allosteric effector GTP functions by stabilizing the protein conformation that binds the tetrahedral intermediate(s) formed during glutamine hydrolysis. Inhibited by the product CTP, via allosteric rather than competitive inhibition.
  Function: Catalyzes the ATP-dependent amination of UTP to CTP with either L-glutamine or ammonia as the source of nitrogen. Regulates intracellular CTP levels through interactions with the four ribonucleotide triphosphates.
  Evidence for the pathway: by sequence model
